MRPL24: pathway-derived functional interactions
Reactome functional interaction network. Organism: Homo sapiens.

MRPL24 is acted on by [catalysis, same complex, shared input] AURKAIP1, CHCHD1, DAP3, ERAL1, KGD4, MRPS10, MRPS11, MRPS12, MRPS14, MRPS15, MRPS16, MRPS17, MRPS18A, MRPS18B, MRPS18C, MRPS2, MRPS21, MRPS22, MRPS23, MRPS24, MRPS25, MRPS26, MRPS27, MRPS28, MRPS30, MRPS31, MRPS33, MRPS34, MRPS35, MRPS5, MRPS6, MRPS7, MRPS9, PTCD3.
MRPL24 is acted on by [catalysis, shared input] MTIF2, MTIF3.
MRPL24 is functionally linked, without direction, to [same complex, shared input] GFM1, GFM2, MRPL58, MRRF, MTRF1L, TUFM.
MRPL24 is functionally linked, without direction, to [same complex] GADD45GIP1, MRPL1, MRPL10, MRPL11, MRPL12, MRPL13, MRPL14, MRPL15, MRPL16, MRPL17, MRPL18, MRPL19, MRPL2, MRPL20, MRPL21, MRPL22, MRPL23, MRPL27, MRPL28, MRPL3, MRPL30, MRPL32, MRPL33, MRPL34, MRPL35, MRPL36, MRPL37, MRPL38, MRPL39, MRPL4, MRPL40, MRPL41, MRPL42, MRPL43, MRPL44, MRPL45, MRPL46, MRPL47, MRPL48, MRPL49, MRPL50, MRPL51, MRPL52, MRPL53, MRPL54, MRPL55, MRPL57, MRPL9, OXA1L.